EC 1.2.3.3, pyruvate oxidase (SABIO-RK enzyme)
Other names: pyruvate:oxygen 2-oxidoreductase (phosphorylating); pyruvic oxidase; phosphate-dependent pyruvate oxidase
Class: Oxidoreductases > Acting on the aldehyde or oxo group of donors > With oxygen as acceptor

Reactions measured:
- Pyruvate + Phosphate + O2 <-> CO2 + Acetyl phosphate + H2O2
- Pyruvate + O2 + Arsenate <-> CO2 + H2O2 + Acetyl arsenate
- Pyruvate + Phosphate + H2O + 2,6-Dichloroindophenol <-> CO2 + Acetyl phosphate + H2O2 + Reduced 2,6-dichlorophenolindophenol